Organism: Mus musculus
Source: MouseCyc (gene list; steps from MetaCyc)

Reactions in order:
1. UDP-α-D-glucuronate + H2O => D-glucopyranuronate + H+ + UDP (EC 3.2.1)
2. D-glucopyranuronate <=> aldehydo-D-glucuronate (spontaneous)
3. aldehydo-D-glucuronate + NADPH + H+ => L-gulonate + NADP+ (EC 1.1.1.19)
   follows step 1
4. L-gulonate + H+ => L-gulono-1,4-lactone + H2O (EC 3.1.1.17)
5. dioxygen + L-gulono-1,4-lactone => L-xylo-hex-3-ulono-1,4-lactone + hydrogen peroxide (EC 1.1.3.8)
6. L-xylo-hex-3-ulono-1,4-lactone => H+ + L-ascorbate (spontaneous)

Genes (5): Gulo, Akr1a1, Ugdh, Ugp2, Rgn

This is the pathway L-ascorbate biosynthesis VI

Identifier: PWY3DJ-35471
Synonyms: vitamin C biosynthesis; L-ascorbic acid biosynthesis IV
Pathway class: Ascorbate Biosynthesis
Expected taxonomic range: Vertebrata
Key reactions: gluconolactonase; D-glucuronate reductase; L-gulonolactone oxidase
References: PMID 16516325, 17222174, 9405334, 8175804

Summary (from the reference record of this pathway):
Vitamin C ( L-ascorbate), a reducing agent and antioxidant, is a cofactor in reactions catalyzed by copper-dependent monooxygenases and iron-dependent dioxygenases. It is synthesized, in vertebrates having this capacity, from D-glucuronate. This compound is formed through direct hydrolysis of UDP-α-D-glucuronate by enzyme(s) bound to the endoplasmic reticulum membrane. They share many properties with, and are most likely identical to, UDP-glucuronosyltransferases [PMID 17222174].

L-ascorbate can be biosynthesized by plants (see L-ascorbate biosynthesis I (L-galactose pathway)), some bacteria (see L-ascorbate biosynthesis III) and many vertebrates. It is used in the pharmaceutical industry for the production of vitamin supplements, cosmetics and therapeutic preparations. It is also used in the food, beverage and animal feed industries.

L-ascorbate is an essential vitamin in the diet of humans, non-human primates and certain other vertebrates that cannot biosynthesize it (some fish and birds, bats and guinea pigs). These species rely on mechanisms for efficient uptake and recycling of this vitamin (see pathway ascorbate recycling (cytosolic)). It is taken up in the intestine, transported in plasma and delivered to tissues. Its recycling in erythrocytes has been described (reviewed in [PMID 9405334]). It has roles in collagen biosynthesis, as an antioxidant, as a cofactor in reactions catalyzed by some metal-dependent mono- and dioxygenases, and may be involved in cell signaling reactions and transcription factor activation. A deficiency of vitamin C leads to the disorder scurvy (reviewed in [PMID 16516325, 17222174]). Yeasts are known to biosynthesize D-erythroascorbate, a 5-carbon analog of ascorbate. It functions as an antioxidant, but it lacks antiscorbutic activity (prevention of scurvy) (reviewed in [PMID 16516325]).

The mammalian liver pathway for L-ascorbate biosynthesis is shown here. D-glucuronate is formed from hydrolysis of UDP-α-D-glucuronate by a membrane-bound enzyme(s) of the endoplasmic reticulum, probably UDP-glucuronidase(s) (reviewed in [PMID 17222174]. The ultimate precursor of UDP-α-D-glucuronate is D-glucose (see pathway UDP-D-xylose biosynthesis). D-glucuronate is reduced to L-gulonate by a NADP+-dependent aldehyde reductase. A broad specificity lactonase then forms L-gulono-1,4-lactone. The L-gulono-1,4-lactone is oxidized to L-ascorbate by L-gulonolactone oxidase via an intermediate lactone which spontaneously isomerizes to L-ascorbate. The production of hydrogen peroxide by this endoplasmic reticulum enzyme is unusual and transfer of electrons to another acceptor might occur in intact cells, as has been shown for plant homologues of this enzyme. L-Gulonolactone oxidase is deficient in humans and other animals unable to biosynthesize L-ascorbate due to mutations in the gene encoding it [PMID 8175804]. Reviewed in [PMID 17222174, 9405334]).
